Sialic acid-binding Ig-like lectin 8 (gene SIGLEC8, UniProt Q9NYZ4, HMDBP14210); also called Siglec-8, Sialoadhesin family member 2, SAF-2

Organism: Homo sapiens
Specific function: Putative adhesion molecule that mediates sialic-acid dependent binding to red blood cells (PubMed:10856141, PubMed:10625619). Preferentially binds to alpha-2,3-linked sialic acid. Also binds to alpha-2,6-linked sialic acid. The sialic acid recognition site may be masked by cis interactions with sialic acids on the same cell surface (PubMed:10625619). Recognizes simultaneously epitopes having a terminal N-acetylneuraminic acid (sialic acid) and an underlying 6-O-sulfated galactose. Preferentially binds to Gal-6-sulfated sialyl-Lewis X glycan epitopes (PubMed:27357658).
Domains: V-set (PF07686)

Gene Ontology:
Biological process: signal transduction; cell adhesion
Cellular component: integral to membrane; plasma membrane
Molecular function: carbohydrate binding; transmembrane signaling receptor activity; sialic acid binding

References:
PMID 15489334, PMID 11095983, PMID 10856141, PMID 10625619, PMID 21248752, PMID 27357658